MNXR186247: reaction in the MetaNetX namespace

Reaction: NADP(+) + a 2-methoxy-6-all-trans-polyprenyl-1,4-benzoquinol + H2O = O2 + NADPH + a 2-methoxy-6-(all-trans-polyprenyl)phenol
Not balanced or not checked.
EC numbers: 1.14.13.M56

The same reaction in each source database:
- MetaCyc RXN-18460: a 2-methoxy-6-(all-trans-polyprenyl)phenol + dioxygen + NADPH + H+ => a 2-methoxy-6-all-trans-polyprenyl-1,4-benzoquinol + H2O + NADP+
- ModelSEED rxn45345: NADPH + O2 + H+ + 2-Methoxy-6-polyprenyl-phenols = H2O + NADP + 2-Methoxy-6-Polyprenyl-14-Benzoquinols
